# Nocardicin D
KEGG compound C17353

Properties:
* Formula: C23H23N3O9
* Exact mass: 485.1434
* Mol weight: 485.4434

Cross-references:
* CAS: 61425-17-0
* PubChem: 96023706
* ChEBI: 81023
* NIKKAJI: J18.366K
